NANOS2 (Homo sapiens): relations recorded in Comparative Toxicogenomics Database

NANOS2 is affected by 4,4'-sulfonyldiphenol [PMID 31601247]; Resveratrol [PMID 23557933]; benzo[a]pyrene [PMID 27901495]; fulvestrant [PMID 31601247]; valproic acid [PMID 29154799].